MNXR158168: Hydrogenobyrinic acid a,c-diamide synthase

Reaction: 2 L-glutamine (MNXM37) + 2 ATP (MNXM3) + Hydrogenobyrinate (MNXM727805) + 2 H2O (WATER) = 2 ADP (MNXM40333) + Hydrogenobyrinate a,c diamide (MNXM726059) + 2 L-glutamate (MNXM741173) + 2 phosphate (MNXM9)
Not balanced or not checked.

The same reaction in each source database:
- BiGG HGYDAS (Hydrogenobyrinic acid a,c-diamide synthase): 2 ADP C10H12N5O10P2 + 2 L-Glutamate + 2 H+ + 2 Phosphate + Hydrogenobyrinate a,c diamide = 2 ATP C10H12N5O13P3 + 2 L-Glutamine + 2 H2O H2O + Hydrogenobyrinate
